A biochemical reaction

Equation:
Long-chain-fatty-acyl ethyl ester + H2O <=> Long-chain fatty acid + Ethanol

Compounds:
H2O (C00001, H2O)
Ethanol (C00469, C2H6O)
Long-chain fatty acid (C00638, C3H5O2R)
Long-chain-fatty-acyl ethyl ester (C04202, C3H5O2R)

Substrate-product pairs:
Long-chain fatty acid / Long-chain-fatty-acyl ethyl ester (RC00020)
Ethanol / Long-chain-fatty-acyl ethyl ester (RC00041)

The reaction described above: long-chain-acyl-ethyl-ester acylhydrolase
KEGG reaction R02682

Enzymes:
fatty-acyl-ethyl-ester synthase (EC 3.1.1.67)

Cross-references:
RHEA: 16644
